Organism: Bacillus subtilis 168
Source: DBTBS 4.1
Positions: relative to the transcription start

Activated targets (2):
Operon ftsW-pycA
  - ftsW, cell-division protein; transporter of lipid-linked cell wall precursors: Lu Z, et al. (2007): RG
  - pycA, pyruvate carboxylase

Regulon: YofA regulon
YofA is involved in cell division through positive retulation of the ftsW expression.
